# thiosulfate dehydrogenase (quinone) large subunit
KEGG ortholog K16937
Symbol: doxD
EC: 1.8.5.2

## Reactions catalysed
  2 Thiosulfate + Decylubiquinone <=> Tetrathionate + Decylubiquinol (R07177)

## Pathways
  Sulfur metabolism (map00920)
  Metabolic pathways (map01100)
  Microbial metabolism in diverse environments (map01120)
  Sulfur cycle (map01320)

## Modules
  Sulfur oxidation, tetrathionate intermediate (S4I) pathway, thiosulfate => sulfur + sulfate + thiosulfate (M00984)

## Functional classification
  Enzymes > 1. Oxidoreductases > 1.8  Acting on a sulfur group of donors > 1.8.5  With a quinone or similar compound as acceptor > 1.8.5.2  thiosulfate dehydrogenase (quinone)

## Cross-references
  GO: 0043831
  TC: 3.D.4.9

## References
  Muller FH et al. Coupling of the pathway of sulphur oxidation to dioxygen reduction: characterization of a novel membrane-bound thiosulphate:quinone oxidoreductase. Mol Microbiol 53:1147-60 (2004) doi:10.1111/j.1365-2958.2004.04193.x
  Purschke WG et al. The terminal quinol oxidase of the hyperthermophilic archaeon Acidianus ambivalens exhibits a novel subunit structure and gene organization. J Bacteriol 179:1344-53 (1997) PMID:9023221
